Reaction: 1D-myo-inositol 1,3,4,5,6-pentakisphosphate + H(+) + ADP = 1D-myo-inositol 1,3,4,6-tetrakisphosphate + ATP
Mass and charge balanced.
Compounds:
- 1D-myo-inositol 1,3,4,5,6-pentakisphosphate (MNXM1104075; chebi:57733), C6H7O21P5, charge -10, SMILES O=P([O-])([O-])O[C@@H]1[C@@H](OP(=O)([O-])[O-])[C@H](OP(=O)([O-])[O-])[C@H](O)[C@H](OP(=O)([O-])[O-])[C@H]1OP(=O)([O-])[O-]
- H(+) (MNXM1; mnx:PROTON), H, charge 1, SMILES [H+]
- ADP (MNXM40333; chebi:456216), C10H12N5O10P2, charge -3, SMILES NC1=NC=NC2=C1N=CN2[C@@H]1O[C@H](COP(=O)([O-])OP(=O)([O-])[O-])[C@@H](O)[C@H]1O
- 1D-myo-inositol 1,3,4,6-tetrakisphosphate (MNXM1104928; chebi:57660), C6H8O18P4, charge -8, SMILES O=P([O-])([O-])O[C@@H]1[C@@H](O)[C@H](OP(=O)([O-])[O-])[C@@H](OP(=O)([O-])[O-])[C@@H](O)[C@H]1OP(=O)([O-])[O-]
- ATP (MNXM3; chebi:30616), C10H12N5O13P3, charge -4, SMILES NC1=NC=NC2=C1N=CN2[C@@H]1O[C@H](COP(=O)([O-])OP(=O)([O-])OP(=O)([O-])[O-])[C@@H](O)[C@H]1O

The same reaction in each source database:
- BiGG: ADP C10H12N5O10P2 + 1D myo Inositol 1 3 4 5 6 pentakisphosphate C6H7O21P5 = ATP C10H12N5O13P3 + H+ + 1D-myo-Inositol 1,3,4,6-tetrakisphosphate
- BiGG: ADP C10H12N5O10P2 + H+ + 1D myo Inositol 1 3 4 5 6 pentakisphosphate C6H7O21P5 = ATP C10H12N5O13P3 + 1D-myo-Inositol 1,3,4,6-tetrakisphosphate
- KEGG: ATP + 1D-myo-Inositol 1,3,4,6-tetrakisphosphate <=> ADP + 1D-myo-Inositol 1,3,4,5,6-pentakisphosphate
- MetaCyc: D-myo-inositol (1,3,4,6)-tetrakisphosphate + ATP => H+ + D-myo-inositol 1,3,4,5,6-pentakisphosphate + ADP
- Rhea: 1D-myo-inositol 1,3,4,6-tetrakisphosphate + ATP = 1D-myo-inositol 1,3,4,5,6-pentakisphosphate + ADP + H(+)
- SABIO-RK: ATP + 1D-myo-Inositol 1,3,4,6-tetrakisphosphate = ADP + 1D-myo-Inositol 1,3,4,5,6-pentakisphosphate
- ModelSEED: ATP + Inositol 1,3,4,6-tetrakisphosphate = ADP + H+ + Inositol 1,3,4,5,6-pentakisphosphate
- VMH: ATP + myo-inositol 1,3,4,6-tetrakisphosphate(8-) => h + ADP + myo-inositol 1,3,4,5,6-pentakisphosphate(10-)

Names: Inositol-tetrakisphosphate 5-kinase; Inositol-1,3,4,6-tetrakisphosphate 5-kinase, nucleus; ATP:1D-myo-inositol-1,3,4,6-tetrakisphosphate 5-phosphotransferase; 1D-myo-inositol-tetrakisphosphate 5-kinase; R03478; inositol-tetrakisphosphate 5-kinase; 2.7.1.140-RXN.n; inositol-polyphosphate multikinase
EC numbers: 2.7.1.140 (inositol-tetrakisphosphate 5-kinase); 2.7.1.151 (inositol-polyphosphate multikinase)
Source identifiers: BiGG ITKK, BiGG MI1346PKn, KEGG R03478, MetaCyc 2.7.1.140-RXN, Rhea 12717, SABIO-RK 3272, ModelSEED rxn02489, ModelSEED rxn17663, VMH HMR_6568, VMH MI1346PKn
MetaNetX MNXR188285
